Possible Homo sapiens genes, matched automatically to the figure's text: APC, KRAS, GSK3B, CTNNB1

Caption: Pathological significance of the synergistic cooperation in the colorectal tumorigenesis by both APC and KRAS mutations and supporting mechanism. a Loss-of-function mutations of APC, observed in 90% of CRC patients, disrupt the destruction complex, lead to accumulation of β-catenin and RAS and thereby initiate adenoma formation. b When both APC and KRAS mutations occur, mutant KRAS proteins are accumulated by stabilization due to absence of its phosphorylation by inactivated GSK3β by APC loss. The Wnt/β-catenin signaling is strongly enhanced by its initial stabilization and further activation via the stabilized oncogenic mutant KRAS by APC loss. The additional activation of β-catenin signaling by the oncogenic KRAS occurs via a positive feedback loop through the MEK-ERK pathway, although in the detailed mechanism is not illustrated. The strong activation of the Wnt/β-catenin signaling involves malignant transformation accompanying the activation of CSCs
Paper: Interaction between Wnt/β-catenin and RAS-ERK pathways and an anti-cancer strategy via degradations of β-catenin and RAS by targeting the Wnt/β-catenin pathway. Woo-Jeong Jeong, et al. NPJ Precis Oncol. 2018;2:5. PMC5871897, F5
Pathway figure: Colorectal tumorigenesis by both APC and KRAS mutations
